Organism: Homo sapiens

Regulation collected from pathway and interaction resources:
Signalling regulators without a cited paper, each activates [this gene product]: CSF2, IL3 [Wang]
Signalling regulators without a cited paper, each inhibits [this gene product]: KLF4 [Wang]
GATA6 (Transcription factor GATA-6) represses transcription of [this gene product] [ExTRI, GEREDB, TFactS; PMID 18547288, 9136834]
KLF4 (Krueppel-like factor 4) represses transcription of [this gene product] [ExTRI, NTNU.Curated, TRRUST, DoRothEA confidence D; PMID 14670968, 17827213]
AR (Androgen receptor) regulates transcription of [this gene product] [HTRIdb; PMID 20610535]
GATA4 (Transcription factor GATA-4) represses transcription of [this gene product] [GEREDB, TFactS; PMID 18547288]
HDAC7 (Histone deacetylase 7) represses transcription of [this gene product] [TRRUST; PMID 17827213]
KAT5 (Histone acetyltransferase KAT5) represses transcription of [this gene product] [ExTRI, TRRUST; PMID 17827213]
NFE2 (Transcription factor NF-E2 45 kDa subunit) induces transcription of [this gene product] [ExTRI, NTNU.Curated; PMID 8910469]
SREBF1 (Sterol regulatory element-binding protein 1) represses transcription of [this gene product] [ExTRI, NTNU.Curated; PMID 16357063]
YY1 (Transcriptional repressor protein YY1) represses transcription of [this gene product] [ExTRI, NTNU.Curated; PMID 16357063]

Intercellular roles and location: extracellular, intracellular, intracellular intercellular related, receptor, secreted
NetPath pathways: Gastrin

Target: HDC
Identifier: P19113
Protein name: Histidine decarboxylase